3-acetyl-3-devinylchlorophyllide a (cpd41709) in ModelSEED biochemistry

formula C35H33MgN4O6, charge -1; SMILES CCC1=C(C)C2=[N+]3C1=Cc1c(C)c4c5[n]1[Mg-2]31[n]3c(c(C)c(C(C)=O)c3=C2)=CC2=[N+]1C(=C5C(C(=O)OC)C4=O)[C@@H](CCC(=O)[O-])[C@@H]2C; InChIKey FRKDBIYPVWGLQF-DJZJXIEHSA-N

Synonyms: 3-devinyl-3-acetyl-chlorophyllide a; {3-[(3S,4S)-9-acetyl-14-ethyl-21-(methoxycarbonyl)-4,8,13,18-tetramethyl-20-oxophorbin-3-yl-kappa(4)N(23),N(24),N(25),N(26)]propanoato(4-)}magnesate(2-)

ChEBI 90794

Formed in:
- ADP + Phosphate + bacteriochlorophyllide a + 2 oxidized [2Fe-2S]-[ferredoxin] <=> H2O + ATP + H+ + 3-acetyl-3-devinylchlorophyllide a + 2 reduced [2Fe-2S]-[ferredoxin] (rxn52723)
Consumed in:
- NADH + H+ + 3-acetyl-3-devinylchlorophyllide a => NAD + 3-devinyl-3-(1-hydroxyethyl)chlorophyllide a (rxn52686)